MNXR204407: reaction in the MetaNetX namespace

Reaction: N(alpha)-acetyl-L-alanine [side 1] = N(alpha)-acetyl-L-alanine [side 2]
Mass and charge balanced. Transport between compartments.
Compounds:
- N(alpha)-acetyl-L-alanine (MNXM1102171; chebi:133520), C5H8NO3, charge -1, SMILES CC(=O)N[C@@H](C)C(=O)[O-]

The same reaction in each source database:
- VMH CE1554t: N-acetyl-L-alanine [cytosol] => N-acetyl-L-alanine [extracellular]
- VMH CE1554tm: N-acetyl-L-alanine [cytosol] => N-acetyl-L-alanine [mitochondrion]
